Text mining of the figure suggests these Homo sapiens genes: IL6, TLR4, JAK2, STAT3, TRAF6, MYD88, TIRAP

Caption: Proposed model for increased IL-6 and leptin production caused by global Zip14 deletion. Increased cytosolic zinc due to ZIP14 inhibits cytokine signaling. Systemic endotoxemia and/or LPS administration leads to Toll-like receptor 4 (TLR4) activation and induction of the NF-κB pathway. Without surface expression of ZIP14, zinc is trapped in intracellular compartments, where it is unable to inhibit activities of the NF-κB and JAK2/STAT3 pathways, thereby increasing IL-6 and leptin production.
Paper: Zinc transporter Slc39a14 regulates inflammatory signaling associated with hypertrophic adiposity. Catalina Troche, et al. Am J Physiol Endocrinol Metab. 2016 Feb 15;310(4):E258-E268. PMC4971811, F7
Pathway figure: Proposed model for increased IL-6 and leptin production caused by global Zip14 deletion
